MNXR123243: ubiquinol oxidase (H(+)-transporting)

Reaction: 5 PMF (MNXM01) [side 1] + 2 a ubiquinone (MNXM731778) [side 2] + 2 H2O (WATER) [side 2] = 5 PMF (MNXM01) [side 2] + 2 a ubiquinol (MNXM732273) [side 2] + O2 (MNXM735438) [side 2]
Not balanced or not checked. Transport between compartments.
Compounds:
- PMF (MNXM01; mnx:PMF), H, charge 1, SMILES [H+]
- a ubiquinone (MNXM731778; metacycM:Ubiquinones), C14H17O4*, charge 0, SMILES [*]C/C(C)=C/CC1=C(C)C(=O)C(OC)=C(OC)C1=O
- H2O (WATER; mnx:WATER), H2O, charge 0, SMILES [H]O[H]
- a ubiquinol (MNXM732273; metacycM:Ubiquinols), C14H19O4*, charge 0, SMILES [*]C/C(C)=C/CC1=C(C)C(O)=C(OC)C(OC)=C1O
- O2 (MNXM735438; chebi:15379), O2, charge 0, SMILES O=O
EC numbers: 7.1.1.3 (ubiquinol oxidase (H(+)-transporting))

The same reaction in each source database:
- MetaCyc RXN0-5268: dioxygen [inside] + 5 H+ [inside] + 2 a ubiquinol [inside] => 2 H2O [inside] + 2 a ubiquinone [inside] + 5 H+ [outside]
- ModelSEED rxn44766: O2 [inside] + 5 H+ [inside] + 2 Ubiquinols [inside] = 2 H2O [inside] + 5 H+ [outside] + 2 Ubiquinones [inside]
